Data on one enzyme class from the literature (BRENDA)

Fielding, E.N.; Widboom, P.F.; Bruner, S.D. Substrate recognition and catalysis by the cofactor-independent dioxygenase DpgC (2007), Biochemistry, 46, 13994-4000.
Organisms: Streptomyces toyocaensis, Streptomyces toyocaensis A47934
Reaction and mechanism: (3,5-dihydroxyphenyl)acetyl-CoA + O2 = 2-(3,5-dihydroxyphenyl)-2-oxoacetate + CoA (Arg254 and Glu189 join to form a specific contact with one of the phenolic hydroxyls of the substrate, and this interaction plays a key role in both substrate recognition and catalysis) [Streptomyces toyocaensis]
Natural substrates and products: (3,5-dihydroxyphenyl)acetyl-CoA + O2 -> (3,5-dihydroxyphenyl)glyoxylate + CoA [Streptomyces toyocaensis, Streptomyces toyocaensis A47934]
Substrates and products: (3-hydroxyphenyl)acetyl-CoA + O2 -> (3-hydroxyphenyl)glyoxylate + CoA [Streptomyces toyocaensis, Streptomyces toyocaensis A47934]; (4-hydroxyphenyl)acetyl-CoA + O2 -> (4-hydroxyphenyl)glyoxylate + CoA [Streptomyces toyocaensis, Streptomyces toyocaensis A47934]; (5-hydroxyphenyl)acetyl-CoA + O2 <=> 2-(5-hydroxyphenyl)glyoxylate + CoA [Streptomyces toyocaensis, Streptomyces toyocaensis A47934]; phenylacetyl-CoA + O2 -> phenylglyoxylate + CoA [Streptomyces toyocaensis, Streptomyces toyocaensis A47934]
KM: 0.0025 mM for (3,5-dihydroxyphenyl)acetyl-CoA (pH 7.5, 24°C, mutant enzyme Q299N) [Streptomyces toyocaensis]; 0.0036 mM for (3,5-dihydroxyphenyl)acetyl-CoA (pH 7.5, 24°C, mutant enzyme E255Q) [Streptomyces toyocaensis]; 0.0039 mM for (3,5-dihydroxyphenyl)acetyl-CoA (pH 7.5, 24°C, wild-type enzyme) [Streptomyces toyocaensis]; 0.0044 mM for (5-hydroxyphenyl)acetyl-CoA (pH 7.5, 24°C, wild-type enzyme) [Streptomyces toyocaensis]; 0.064 mM for (3,5-dihydroxyphenyl)acetyl-CoA (pH 7.5, 24°C, mutant enzyme E189Q) [Streptomyces toyocaensis]; 0.102 mM for phenylacetyl-CoA (pH 7.5, 24°C, wild-type enzyme) [Streptomyces toyocaensis]; 0.217 mM for (3,5-dihydroxyphenyl)acetyl-CoA (pH 7.5, 24°C, mutant enzyme R254K) [Streptomyces toyocaensis]; 0.851 mM for (3-hydroxyphenyl)acetyl-CoA (pH 7.5, 24°C, wild-type enzyme) [Streptomyces toyocaensis]
kcat: 0.064 s-1 for phenylacetyl-CoA (pH 7.5, 24°C, wild-type enzyme) [Streptomyces toyocaensis]; 0.069 s-1 for (3,5-dihydroxyphenyl)acetyl-CoA (pH 7.5, 24°C, mutant enzyme Q299N) [Streptomyces toyocaensis]; 0.085 s-1 for (3,5-dihydroxyphenyl)acetyl-CoA (pH 7.5, 24°C, mutant enzyme E189Q) [Streptomyces toyocaensis]; 0.086 s-1 for (3,5-dihydroxyphenyl)acetyl-CoA (pH 7.5, 24°C, mutant enzyme R254K) [Streptomyces toyocaensis]; 0.125 s-1 for (5-hydroxyphenyl)acetyl-CoA (pH 7.5, 24°C, wild-type enzyme) [Streptomyces toyocaensis]; 0.153 s-1 for (3,5-dihydroxyphenyl)acetyl-CoA (pH 7.5, 24°C, mutant enzyme E255Q) [Streptomyces toyocaensis]; 0.172 s-1 for (3,5-dihydroxyphenyl)acetyl-CoA (pH 7.5, 24°C, wild-type enzyme) [Streptomyces toyocaensis]; 0.222 s-1 for (3-hydroxyphenyl)acetyl-CoA (pH 7.5, 24°C, wild-type enzyme) [Streptomyces toyocaensis]
kcat/KM: 0.26 mM-1 s-1 for (3-hydroxyphenyl)acetyl-CoA (pH 7.5, 24°C, wild-type enzyme) [Streptomyces toyocaensis]; 0.4 mM-1 s-1 for (3,5-dihydroxyphenyl)acetyl-CoA (pH 7.5, 24°C, mutant enzyme R254K) [Streptomyces toyocaensis]; 0.62 mM-1 s-1 for phenylacetyl-CoA (pH 7.5, 24°C, wild-type enzyme) [Streptomyces toyocaensis]; 1.3 mM-1 s-1 for (3,5-dihydroxyphenyl)acetyl-CoA (pH 7.5, 24°C, mutant enzyme E189Q) [Streptomyces toyocaensis]; 27.6 mM-1 s-1 for (3,5-dihydroxyphenyl)acetyl-CoA (pH 7.5, 24°C, mutant enzyme Q299N) [Streptomyces toyocaensis]; 28.4 mM-1 s-1 for (5-hydroxyphenyl)acetyl-CoA (pH 7.5, 24°C, wild-type enzyme) [Streptomyces toyocaensis]; 42.5 mM-1 s-1 for (3,5-dihydroxyphenyl)acetyl-CoA (pH 7.5, 24°C, mutant enzyme E255Q) [Streptomyces toyocaensis]; 44 mM-1 s-1 for (3,5-dihydroxyphenyl)acetyl-CoA (pH 7.5, 24°C, wild-type enzyme) [Streptomyces toyocaensis]
Variants: E189Q (kcat/KM for (3,5-dihydroxyphenyl)acetyl-CoA is 3% compared to the wild-type activity) [Streptomyces toyocaensis]; E255Q (kcat/KM for (3,5-dihydroxyphenyl)acetyl-CoA is 96% compared to the wild-type activity) [Streptomyces toyocaensis]; Q299N (kcat/KM for (3,5-dihydroxyphenyl)acetyl-CoA is 63% compared to the wild-type activity) [Streptomyces toyocaensis]; R254K (kcat/KM for (3,5-dihydroxyphenyl)acetyl-CoA is 1% compared to the wild-type activity) [Streptomyces toyocaensis]
pH optimum: 7.5 (assay at) [Streptomyces toyocaensis]
Temperature optimum: 24 °C (assay at) [Streptomyces toyocaensis]
Crystal structure: hanging-drop method at 20°C [Streptomyces toyocaensis]
Cloning: expression in Escherichia coli [Streptomyces toyocaensis]

Tseng, C.C.; Vaillancourt, F.H.; Bruner, S.D.; Walsh, C.T. DpgC is a metal- and cofactor-free 3,5-dihydroxyphenylacetyl-CoA 1,2-dioxygenase in the vancomycin biosynthetic pathway (2004), Chem. Biol., 11, 1195-1203.
Organisms: Amycolatopsis orientalis
Natural substrates and products: (3,5-dihydroxyphenyl)acetyl-CoA + O2 -> (3,5-dihydroxyphenyl)glyoxylate + CoA (the enzyme from the Actinobacterium Streptomyces toyocaensis is involved in the biosynthesis of (3,5-dihydroxyphenyl)glycine, a nonproteinogenic amino acid monomer in the glycopeptide antibiotic vancomycin)
Substrates and products: (3,5-dihydroxyphenyl)acetyl-CoA + O2 -> (3,5-dihydroxyphenyl)glyoxylate + CoA
Cofactors: cofactor-free enzyme
Metals and ions: metal-free enzyme
Function: physiological function (the enzyme from the actinobacterium Streptomyces toyocaensis is involved in the biosynthesis of (3,5-dihydroxyphenyl)glycine, a nonproteinogenic amino acid monomer in the glycopeptide antibiotic vancomycin)
Cloning: expression in Escherichia coli BL21

Widboom, P.F.; Fielding, E.N.; Liu, Y.; Bruner, S.D. Structural basis for cofactor-independent dioxygenation in vancomycin biosynthesis (2007), Nature, 447, 342-345.
Organisms: Streptomyces toyocaensis, Streptomyces toyocaensis A47934
Reaction and mechanism: (3,5-dihydroxyphenyl)acetyl-CoA + O2 = 2-(3,5-dihydroxyphenyl)-2-oxoacetate + CoA (proposed catalytic mechanism) [Streptomyces toyocaensis]
Natural substrates and products: (3,5-dihydroxyphenyl)acetyl-CoA + O2 -> (3,5-dihydroxyphenyl)glyoxylate + CoA (the enzyme is involved in the biosynthesis of vancomycin and teicoplanin antibiotics. (3,5-dihydroxyphenyl)acetyl-CoA i.e. 2-(3,5-dihydroxyphenyl)acetyl-CoA) [Streptomyces toyocaensis, Streptomyces toyocaensis A47934]
Substrates and products: (3,5-dihydroxyphenyl)acetyl-CoA + O2 -> (3,5-dihydroxyphenyl)glyoxylate + CoA ((3,5-dihydroxyphenyl)acetyl-CoA i.e. 2-(3,5-dihydroxyphenyl)acetyl-CoA) [Streptomyces toyocaensis, Streptomyces toyocaensis A47934]
Cofactors: no cofactor detected [Streptomyces toyocaensis]
Metals and ions: not dependent on a metal ion [Streptomyces toyocaensis]
Inhibitors (-): [(2R,3S,4R,5R)-5-(6-amino-9H-purin-9-yl)-4-hydroxy-3-(phosphonooxy)tetrahydrofuran-2-yl]methyl (3R)-4-([3-[(2-[[(2,5-dihydroxyphenyl)acetyl]amino]ethyl)amino]-3-oxopropyl]amino)-3-hydroxy-2,2-dimethyl-4-oxobutyl dihydrogen diphosphate [Streptomyces toyocaensis]
Ki: 0.0027 mM for [(2R,3S,4R,5R)-5-(6-amino-9H-purin-9-yl)-4-hydroxy-3-(phosphonooxy)tetrahydrofuran-2-yl]methyl (3R)-4-([3-[(2-[[(2,5-dihydroxyphenyl)acetyl]amino]ethyl)amino]-3-oxopropyl]amino)-3-hydroxy-2,2-dimethyl-4-oxobutyl dihydrogen diphosphate (pH 7.4, 24°C) [Streptomyces toyocaensis]
KM: 0.0017 mM for O2 (pH 7.4, 24°C) [Streptomyces toyocaensis]; 0.0021 mM for O2 (pH 7.4, 24°C) [Streptomyces toyocaensis]; 0.0026 mM for O2 (pH 7.4, 24°C) [Streptomyces toyocaensis]; 0.0039 mM for (3,5-dihydroxyphenyl)acetyl-CoA (pH 7.4, 24°C) [Streptomyces toyocaensis]; 0.0138 mM for (3,5-dihydroxyphenyl)acetyl-CoA (pH 7.4, 24°C) [Streptomyces toyocaensis]; 0.0147 mM for (3,5-dihydroxyphenyl)acetyl-CoA (pH 7.4, 24°C) [Streptomyces toyocaensis]; 0.058 mM for (3,5-dihydroxyphenyl)acetyl-CoA (pH 7.4, 24°C) [Streptomyces toyocaensis]
kcat: 0.019 s-1 for (3,5-dihydroxyphenyl)acetyl-CoA (pH 7.4, 24°C) [Streptomyces toyocaensis]; 0.037 s-1 for (3,5-dihydroxyphenyl)acetyl-CoA (pH 7.4, 24°C) [Streptomyces toyocaensis]; 0.05 s-1 for (3,5-dihydroxyphenyl)acetyl-CoA (pH 7.4, 24°C) [Streptomyces toyocaensis]; 0.172 s-1 for (3,5-dihydroxyphenyl)acetyl-CoA (pH 7.4, 24°C) [Streptomyces toyocaensis]
kcat/KM: 0.86 mM-1 s-1 for (3,5-dihydroxyphenyl)acetyl-CoA (pH 7.4, 24°C) [Streptomyces toyocaensis]; 1.3 mM-1 s-1 for (3,5-dihydroxyphenyl)acetyl-CoA (pH 7.4, 24°C) [Streptomyces toyocaensis]; 2.7 mM-1 s-1 for (3,5-dihydroxyphenyl)acetyl-CoA (pH 7.4, 24°C) [Streptomyces toyocaensis]; 44 mM-1 s-1 for (3,5-dihydroxyphenyl)acetyl-CoA (pH 7.4, 24°C) [Streptomyces toyocaensis]
Function: physiological function (the enzyme is involved in the biosynthesis of vancomycin and teicoplanin antibiotics) [Streptomyces toyocaensis]
Variants: L237T (kcat/KM for (3,5-dihydroxyphenyl)acetyl-CoA is 2% compared to the wild-type activity) [Streptomyces toyocaensis]; V425T (kcat/KM for (3,5-dihydroxyphenyl)acetyl-CoA is 6% compared to the wild-type activity) [Streptomyces toyocaensis]; V429T (kcat/KM for (3,5-dihydroxyphenyl)acetyl-CoA is 3% compared to the wild-type activity) [Streptomyces toyocaensis]
Subunits: homohexamer (crystallographic data) [Streptomyces toyocaensis]
Molecular weight: 354000 Da (gel filtration) [Streptomyces toyocaensis]
pH optimum: 7.5 (assay at) [Streptomyces toyocaensis]
Temperature optimum: 24 °C (assay at) [Streptomyces toyocaensis]
Crystal structure: structure of the enzyme in complex with a bound substrate mimic, crystallized by the hanging drop method at 20°C, 2.75 A resolution [Streptomyces toyocaensis]

Chen, H.; Tseng, C.C.; Hubbard, B.K.; Walsh, C.T. Glycopeptide antibiotic biosynthesis: enzymatic assembly of the dedicated amino acid monomer (S)-3,5-dihydroxyphenylglycine (2001), Proc. Natl. Acad. Sci. USA, 98, 14901-14906.
Organisms: Amycolatopsis orientalis
Substrates and products: (3,5-dihydroxyphenyl)acetyl-CoA + O2 -> (3,5-dihydroxyphenyl)glyoxylate + CoA; phenylacetyl-CoA + O2 -> phenylglyoxylate + CoA
KM: 0.006 mM for (3,5-dihydroxyphenyl)acetyl-CoA (pH 7.5, 24°C); 0.3 mM for phenylacetyl-CoA (pH 7.5, 24°C)
kcat: 0.017 s-1 for phenylacetyl-CoA (pH 7.5, 24°C); 0.17 s-1 for (3,5-dihydroxyphenyl)acetyl-CoA (pH 7.5, 24°C)
kcat/KM: 0.06 mM-1 s-1 for phenylacetyl-CoA (pH 7.5, 24°C); 28.3 mM-1 s-1 for (3,5-dihydroxyphenyl)acetyl-CoA (pH 7.5, 24°C)
pH optimum: 7.5 (assay at)
Temperature optimum: 24 °C (assay at)
Cloning: expression in Escherichia coli

Li, K.; Fielding, E.N.; Condurso, H.L.; Bruner, S.D. Probing the structural basis of oxygen binding in a cofactor-independent dioxygenase (2017), Acta Crystallogr. Sect. D, 73, 573-580 .
Organisms: Streptomyces toyocaensis, Streptomyces toyocaensis A47934
Natural substrates and products: (3,5-dihydroxyphenyl)acetyl-CoA + O2 -> 2-(3,5-dihydroxyphenyl)-2-oxoacetate + CoA [Streptomyces toyocaensis, Streptomyces toyocaensis A47934]
Cofactors: the enzyme is cofactor-independent [Streptomyces toyocaensis]
Inhibitors (-): dihydroxyphenylacetyl-amine-CoA [Streptomyces toyocaensis]
KM: 0.125 mM for (3,5-dihydroxyphenyl)acetyl-CoA (mutant enzyme A319C, at pH 7.5 and 24°C) [Streptomyces toyocaensis]
kcat: 0.095 s-1 for (3,5-dihydroxyphenyl)acetyl-CoA (mutant enzyme A319C, at pH 7.5 and 24°C) [Streptomyces toyocaensis]
Variants: A319C (the catalytic efficiency of the mutant is about 1.5% of that of the wild type protein) [Streptomyces toyocaensis]; V425T (the mutant shows reduced activity compared to the wild type enzyme) [Streptomyces toyocaensis]
Subunits: x * 48000, SDS-PAGE [Streptomyces toyocaensis]
Crystal structure: wild type and mutant enzymes A319C and V425T in complex with substrate, hanging drop vapor diffusion method, using 140 mM ammonium acetate, 14% (w/v) PEG 4000, 100 mM sodium citrate pH 5.6 [Streptomyces toyocaensis]
Cloning: expressed in Escherichia coli BL21(DE3) cells [Streptomyces toyocaensis]
Purification: Ni-NTA column chromatography and Superdex 200 gel filtration [Streptomyces toyocaensis]

Enzyme: EC 1.13.11.80: (3,5-dihydroxyphenyl)acetyl-CoA 1,2-dioxygenase.
Class: Oxidoreductases > Acting on single donors with incorporation of molecular oxygen (oxygenases) > With incorporation of two atoms of oxygen
Synonyms: DpgC
KEGG pathways: Biosynthesis of secondary metabolites
Fielding 2007, Protein: BU52_01220 (Q8KLK7) [Streptomyces toyocaensis, Streptomyces toyocaensis A47934]
Fielding 2007, Names used: DpgC [Streptomyces toyocaensis]
Tseng 2004, Protein: dpgC (G4V4T6)
Tseng 2004, Names used: DpgC
Widboom 2007, Protein: BU52_01220 (Q8KLK7) [Streptomyces toyocaensis, Streptomyces toyocaensis A47934]
Widboom 2007, Names used: DpgC [Streptomyces toyocaensis]
Chen 2001, Protein: dpgC (G4V4T6)
Chen 2001, Names used: DpgC
Li 2017, Protein: BU52_01220 (Q8KLK7) [Streptomyces toyocaensis, Streptomyces toyocaensis A47934]
Li 2017, Names used: DpgC [Streptomyces toyocaensis]